Pathway figure: Signaling Pathways and Metabolic Features of M1/M2 Polarization in Hepatic Macrophages
Paper: Polarization of Hepatic Macrophages in Alveolar Echinococcosis and Its Role in Remodeling the Immune Microenvironment. Hai Xu, et al. Trop Med Infect Dis. 2026 Apr;11(4). PMC13119565, F2
Candidate Homo sapiens genes, from OCR of the figure and alias matching: IL33, TLR4, STAT6, IRF5, ARG1, KLF4

Caption: Signaling Pathways and Metabolic Features of M1/M2 Polarization in Hepatic Macrophages. Figure Legend: this figure compares the polarization mechanisms and metabolic features of M1-type and M2-type hepatic macrophages. M1-type macrophages are primarily activated by factors such as IFN-γ, LPS, and GM-CSF, enhancing pro-inflammatory responses through signaling pathways like STAT1 and NF-κB, producing pro-inflammatory factors including iNOS, IL-12, and TNF-α, and relying on the glycolytic pathway to provide energy for their pathogen-killing functions. M2-type macrophages, under stimulation by Th2-type cytokines such as IL-4 and IL-13, polarize through signaling pathways including STAT6, PI3K-Akt, and PPARγ, exhibiting high expression of immunosuppressive factors like Arg-1, CD206, IL-10, and TGF-β, with primary functions of promoting tissue repair and fibrosis. Furthermore, M1-type macrophages favor glycolytic metabolism, whereas M2-type macrophages support their immunosuppressive and reparative functions through fatty acid oxidation and OXPHOS metabolic pathways (Standard arrows indicate activation or signaling flow, T-shaped blunt lines indicate inhibition, vertical arrows indicate translocation, and curved arrows indicate metabolite flow)
